Possible Homo sapiens genes, matched automatically to the figure's text: BAK1

Caption: Effectors can induce changes in stomatal aperture before and during infection, which may affect drought, osmotic, high light, and other stress adaptation processes. HopF2, AvrRpm1, AvrRpt2 and AvrBs induce stomatal closure. XopDXcv and BLR20 inhibit jasmonic acid (JA) and abscisic acid (ABA) signalling. HopM1 downregulates growth regulating factor 8 (GRF8), inhibiting reactive oxygen species (ROS) production. Similarly, HopF2 inhibits ROS production via BRI1‐associated kinase 1 (BAK1), Mitogen‐activated protein kinase kinase 5 (MKK5) and RPM1‐interacting protein 4 (RIN4). Hopz1a and HopX1 directly target Jasmonate ZIM‐domain (JAZ) proteins, hindering stomatal closure, in addition to interacting with its receptor F‐box protein Coronatine‐insensitive protein 1 (COI1) to induce stomatal reopening. Coronatine also targets JAZ for reopening of stomata. HopD1 interferes with the NTM1‐like protein 9 (NTL9) pathway, which is triggered by flg22‐induced pattern triggered immunity (PTI) and during stomatal closure. Many of the effectors shown result in a decrease in resistance in plants, leading to increased infection by bacteria and distribution of spores during the end of the fungal and oomycete life cycle. Effectors are shown in orange. Lines ending with arrowheads indicate interactions, whereas lines ending with a short orthogonal line indicate inhibition. AP2/ERFs, APETALA2/ethylene response factors; AQP, aquaporin; RLCK1, receptor‐like cytoplasmic kinase 1; RLKs, receptor‐like kinases; SA, salicylic acid; SLAC1, Slow Anion Channel‐associated 1; SLAH3, SLAC1 homologue 3; SnRKs, SNF‐related serine/threonine‐protein kinases; TFs, transcription factors.
Paper: Interior design: how plant pathogens optimize their living conditions. Claudia‐Nicole Meisrimler, et al. New Phytol. 2021 Mar;229(5):2514-2524. PMC7898814, F3
Pathway figure: Effectors can induce changes in stomatal aperture before and during infection, which may affect drought, osmotic, high light, and other stress adaptation processes
